Reactions and enzymes of one metabolic pathway
1. methanol + NAD+ = formaldehyde + NADH + H+
   enzyme: alcohol dehydrogenase (EC 1.1.1.1) [Homo sapiens ADH1A, ADH1B, ADH1C, ADH6, ADH7, ADH5; Mus musculus Adh1, Adh7, Adh5; Saccharomyces cerevisiae S288C ADH1, ADH2, ADH3, ADH4, ADH5, SFA1; Escherichia coli K-12 yiaY, adhE, adhP, eutG, frmA; Arabidopsis thaliana ADH1, At1g22430, At1g22440, At1g32780, At1g64710, At4g22110, At5g24760, At5g42250, ADH2]; 1,3-propanediol dehydrogenase (EC 1.1.1.202); methanol dehydrogenase (EC 1.1.1.244); alcohol dehydrogenase [NAD(P)+] (EC 1.1.1.71) [Homo sapiens CBR1; Mus musculus Cbr1]; (R)-specific secondary alcohol dehydrogenase (NADH) (EC 1.1.1.B4)
   note: natural substrates
   ids: KEGG R00605; MetaCyc METHANOL-DEHYDROGENASE-RXN; SABIO-RK 997; BRENDA BR29280
2. formate + oxidized ferredoxin [iron-sulfur] cluster = CO2 + H+ + reduced ferredoxin [iron-sulfur] cluster
   enzyme: formate dehydrogenase (hydrogenase) (EC 1.17.98.4) [Escherichia coli K-12 fdhF]
   note: natural substrates, generic, protein
   ids: MetaCyc RXN0-3281
3. formaldehyde + NAD+ + H2O = formate + NADH + H+
   enzyme: aminobutyraldehyde dehydrogenase (EC 1.2.1.19) [Homo sapiens ALDH1A1, ALDH9A1, ALDH2; Mus musculus Aldh1a1, Aldh9a1, Aldh2; Escherichia coli K-12 patD, puuC; Arabidopsis thaliana ALDH10A8, ALDH10A9]; glycolaldehyde dehydrogenase (EC 1.2.1.21) [Escherichia coli K-12 aldA]; lactaldehyde dehydrogenase (EC 1.2.1.22) [Escherichia coli K-12 aldA]; succinate-semialdehyde dehydrogenase (NAD+) (EC 1.2.1.24) [Homo sapiens ALDH2, ALDH5A1; Mus musculus Aldh2, Aldh5a1; Escherichia coli K-12 puuC; Arabidopsis thaliana ALDH5F1]; aldehyde dehydrogenase (NAD+) (EC 1.2.1.3) [Homo sapiens ALDH1A1, ALDH1B1, ALDH3A2, ALDH3B2, ALDH7A1, ALDH9A1, ALDH2; Mus musculus Aldh1a1, Aldh1a7, Aldh1b1, Aldh3a2, Aldh3b2, Aldh3b3, Aldh7a1, Aldh9a1, Aldh2; Saccharomyces cerevisiae S288C ALD2, ALD3, HFD1; Arabidopsis thaliana ALDH22A1, ALDH2B4, ALDH2B7, ALDH2C4, ALDH3F1, ALDH3H1, ALDH3I1, ALDH7B4; Bacillus subtilis subsp. subtilis str. 168 ywdH, aldX, dhaS, aldY]; aminomuconate-semialdehyde dehydrogenase (EC 1.2.1.32) [Homo sapiens ALDH8A1; Mus musculus Aldh8a1]; aldehyde dehydrogenase (NADP+) (EC 1.2.1.4) [Saccharomyces cerevisiae S288C ALD5, ALD6; Escherichia coli K-12 aldB]; formaldehyde dehydrogenase (EC 1.2.1.46) [Homo sapiens ALDH9A1, ALDH2; Mus musculus Aldh9a1, Aldh2; Bacillus subtilis subsp. subtilis str. 168 yycR]; aldehyde dehydrogenase [NAD(P)+] (EC 1.2.1.5) [Homo sapiens ALDH3A1, ALDH3B1; Mus musculus Aldh3a1, Aldh3b1; Saccharomyces cerevisiae S288C ALD4]; salicylaldehyde dehydrogenase (EC 1.2.1.65); L-glutamate gamma-semialdehyde dehydrogenase (EC 1.2.1.88) [Homo sapiens ALDH4A1; Mus musculus Aldh4a1; Saccharomyces cerevisiae S288C PUT2; Escherichia coli K-12 putA; Arabidopsis thaliana ALDH12A1; Bacillus subtilis subsp. subtilis str. 168 putC, rocA]
   note: natural substrates
   ids: KEGG R00604; MetaCyc FORMALDEHYDE-DEHYDROGENASE-RXN; SABIO-RK 996; BRENDA BR29406
Gene names in square brackets are Swiss-Prot proteins with that EC number.

Pathway: methanol oxidation to carbon dioxide (MetaCyc pathway; reactions matched in BKMS-react)